Glucose metabolism and alteration under postprandial hyperglycemia
Non-Fasting Glucose Measures and Their Clinical Significance in Diabetes Diagnosis and Cardiovascular and Cancer Risk Prediction: A Narrative Review. Yutang Wang, et al. Int J Mol Sci. 2026 Jun;27(11). PMC13256425, F7

Glucose metabolism and alteration under postprandial hyperglycemia. Under normal conditions, most of the glucose undergoes glycolysis to produce pyruvate (left side of the figure), and the latter then enters mitochondria for the citric acid cycle reaction and ATP production. Under postprandial hyperglycemia, excess superoxide is generated in mitochondria, which then inhibits the enzyme GAPDH, decreasing glycolysis. Consequently, glucose metabolism is diverted to other pathways, including the polyol pathway, the hexosamine pathway, the methylglyoxal pathway, and the DAG pathway. In addition, increasing oxidative stress under the hyperglycemic condition inhibits glucose-6-phosphate dehydrogenase, and thus inhibits the pentose phosphate pathway, leading to decreased production of NADPH. Fuchsia-colored arrows represent altered metabolism pathways due to hyperglycemia. Double-headed arrows indicate reversible reactions. Blue text represents enzymes for each reaction. ↑, increase; AGEs, advanced glycation end-products; AGM1, phosphoacetylglucosamine mutase; DAG, diacyl glycerol; GAPDH, glyceraldehyde-3-phosphate dehydrogenase; GFAT, glutamine:fructose-6-phosphate aminotransferase; GNA1, glucosamine-6-phosphate acetyltransferase; LPA, lysophosphatidic acid; NADP+, oxidized nicotinamide adenine dinucleotide phosphate; NADPH, reduced nicotinamide adenine dinucleotide phosphate; P, phosphate; PA, phosphatidic acid; PPP, pentose phosphate pathway; UAP1, UDP-GlcNAc pyrophosphorylase; UDP-GlcNAc, uridine diphosphate N-acetylglucosamine. The image is adapted from [95], which was published under the terms of the Creative Commons CC BY 4.0 DEED (https://creativecommons.org/licenses/by/4.0/, accessed on 1 March 2026)

Possible Homo sapiens genes, matched automatically to the figure's text: UAP1, GAPDH, LPA
